Relations of Homo sapiens D-mannose 1-phosphate in Recon X, through Pathway Commons
Pathway Commons derived these pairs by rule from the database's reactions. Any PMIDs belong to those reactions, and may not test the pair.

D-mannose 1-phosphate is produced from ADP-alpha-D-mannose [PMID 10567213, 10722730, 12717453]; D-mannose 1,6-bisphosphate [PMID 10085245]; D-mannose 6-phosphate; GDP-alpha-D-mannose(2-) [PMID 8549746, 9451026, 10025667].
D-mannose 1-phosphate is used to produce D-mannose 1,6-bisphosphate [PMID 10085245]; D-mannose 6-phosphate; GDP-alpha-D-mannose(2-) [PMID 8549746, 9451026, 10025667].